Overexpression of pdeR promotes biofilm formation of Paracoccus denitrificans by promoting ATP production and iron acquisition
Overexpression of pdeR promotes biofilm formation of Paracoccus denitrificans by promoting ATP production and iron acquisition. Na Wang, et al. Front Microbiol. 2022;13:966976. PMC9399729, F6

Schematic metabolic pathways of amino acid degradation, fatty acid degradation, central carbon metabolic and oxidative phosphorylation in Paracoccus denitrificans per the KEGG pathway database (https://www.genome.jp/kegg/pathway.html). The up-regulated, downregulated, and non-differentially expressed genes of the catalytic enzymes are marked with red, blue, and gray colors, respectively. The detailed different expression values could be found in .
